MNXR130878: mitochondrial processing peptidase

Reaction: Unknown = MLSALARPVGAALRRSFSTSA + H2O
Not balanced or not checked.
Compounds:
- Unknown (MNXM1104963; sabiorkM:7)
- MLSALARPVGAALRRSFSTSA (MNXM168361; sabiorkM:27134)
- H2O (WATER; mnx:WATER), H2O, charge 0, SMILES [H]O[H]
EC numbers: 3.4.24.64 (mitochondrial processing peptidase)

The same reaction in each source database:
- SABIO-RK 11878: H2O + MLSALARPVGAALRRSFSTSA = Unknown
